One subsystem of iY75_1357, a genome-scale metabolic model of Escherichia coli str. K-12 substr. W3110: 199 reactions and 177 genes.

1. N-Acetylneuraminate lyase, EC 4.1.3.3
   N-Acetylneuraminate -> N-Acetyl-D-mannosamine + Pyruvate  (cytosol)
   Genes: Y7U_RS16705

2. N-acetyl-D-mannosamine kinase, EC 2.7.1.60
   N-Acetyl-D-mannosamine + ATP -> N-Acetyl-D-mannosamine 6-phosphate + ADP + H+  (cytosol)
   Genes: Y7U_RS16690

3. N-acetylmannosamine 6-phosphate epimerase, EC 5.1.3.9
   N-Acetyl-D-mannosamine 6-phosphate <-> N-Acetyl-D-glucosamine 6-phosphate  (cytosol)
   Genes: Y7U_RS16695

4. N-acetylglucosamine-6-phosphate deacetylase, EC 3.5.1.25
   N-Acetyl-D-glucosamine 6-phosphate + H2O -> Acetate + D-Glucosamine 6-phosphate  (cytosol)
   Genes: nagA [Y7U_RS03500]

5. Glucosamine-6-phosphate deaminase, EC 3.5.99.6
   D-Glucosamine 6-phosphate + H2O -> D-Fructose 6-phosphate + Ammonium  (cytosol)
   Genes: nagB [Y7U_RS03505]

6. Allulose 6-phosphate epimerase, EC 5.1.3.-
   Allulose 6-phosphate <-> D-Fructose 6-phosphate  (cytosol)
   Genes: Y7U_RS21250

7. D-fructose 6-phosphate phosphatase
   D-Fructose 6-phosphate + H2O -> D-Fructose + Phosphate  (cytosol)
   Genes: Y7U_RS04275

8. Hexokinase (D-fructose:ATP), EC 2.7.1.1, 2.7.1.4
   ATP + D-Fructose -> ADP + D-Fructose 6-phosphate + H+  (cytosol)
   Genes: Y7U_RS02035

9. Mannitol-1-phosphate 5-dehydrogenase, EC 1.1.1.17
   D-Mannitol 1-phosphate + Nicotinamide adenine dinucleotide <-> D-Fructose 6-phosphate + H+ + Nicotinamide adenine dinucleotide - reduced  (cytosol)
   Genes: Y7U_RS19120

10. Mannose-6-phosphate isomerase, EC 5.3.1.8
   D-Mannose 6-phosphate <-> D-Fructose 6-phosphate  (cytosol)
   Genes: Y7U_RS08455

11. Sorbitol-6-phosphate dehydrogenase, EC 1.1.1.140
   Nicotinamide adenine dinucleotide + D-Sorbitol 6-phosphate <-> D-Fructose 6-phosphate + H+ + Nicotinamide adenine dinucleotide - reduced  (cytosol)
   Genes: Y7U_RS14060

12. Xylose isomerase, EC 5.3.1.5
   D-Glucose <-> D-Fructose  (cytosol)
   Genes: Y7U_RS19310

13. Methylisocitrate lyase, EC 4.1.3.30
   Methylisocitrate <-> Pyruvate + Succinate  (cytosol)
   Genes: prpB [Y7U_RS01715]

14. 2-dehydro-3-deoxy-6-phosphogalactonate aldolase, EC 4.1.2.21, 4.1.2.55
   2-Dehydro-3-deoxy-D-galactonate 6-phosphate <-> Glyceraldehyde 3-phosphate + Pyruvate  (cytosol)
   Genes: Y7U_RS18620

15. Tagatose-bisphosphate aldolase, EC 4.1.2.40
   D-Tagatose 1,6-biphosphate <-> Dihydroxyacetone phosphate + Glyceraldehyde 3-phosphate  (cytosol)
   Genes: (Y7U_RS16230 and kbaY [Y7U_RS16255]) or (Y7U_RS10945 and gatY [Y7U_RS10950])

16. L-fuculose 1-phosphate aldolase, EC 4.1.2.17
   L-Fuculose 1-phosphate <-> Dihydroxyacetone phosphate + L-Lactaldehyde  (cytosol)
   Genes: Y7U_RS14230 or Y7U_RS14550

17. Glycerol-3-phosphate dehydrogenase (NADP), EC 1.1.1.94
   Glycerol 3-phosphate + Nicotinamide adenine dinucleotide phosphate <-> Dihydroxyacetone phosphate + H+ + Nicotinamide adenine dinucleotide phosphate - reduced  (cytosol)
   Genes: Y7U_RS19075

18. Rhamnulose-1-phosphate aldolase, EC 4.1.2.19
   L-Rhamnulose 1-phosphate <-> Dihydroxyacetone phosphate + L-Lactaldehyde  (cytosol)
   Genes: Y7U_RS17535

19. Lactaldehyde dehydrogenase, EC 1.2.1.22
   H2O + L-Lactaldehyde + Nicotinamide adenine dinucleotide -> 2 H+ + L-Lactate + Nicotinamide adenine dinucleotide - reduced  (cytosol)
   Genes: Y7U_RS07435

20. Lacaldehyde reductase (S-propane-1,2-diol forming), EC 1.1.1.77
   H+ + L-Lactaldehyde + Nicotinamide adenine dinucleotide - reduced <-> (S)-Propane-1,2-diol + Nicotinamide adenine dinucleotide  (cytosol)
   Genes: Y7U_RS14545

21. Propanoyl-CoA: succinate CoA-transferase, EC 2.8.3.1
   Propanoyl-CoA + Succinate -> Propionate (n-C3:0) + Succinyl-CoA  (cytosol)
   Genes: Y7U_RS15160

22. Acetate-CoA ligase (ADP-forming), EC 6.2.1.13
   ATP + Coenzyme A + Propionate (n-C3:0) -> ADP + Phosphate + Propanoyl-CoA  (cytosol)
   Genes: Y7U_RS21155

23. 2-methylcitrate synthase, EC 2.3.3.5
   H2O + Oxaloacetate + Propanoyl-CoA -> 2-Methylcitrate + Coenzyme A + H+  (cytosol)
   Genes: Y7U_RS01720

24. 2-methylcitrate dehydratase, EC 4.2.1.79
   2-Methylcitrate -> Cis-2-Methylaconitate + H2O  (cytosol)
   Genes: prpD [Y7U_RS01725]

25. 2-methylisocitrate dehydratase, EC 4.2.1.99
   Cis-2-Methylaconitate + H2O <-> Methylisocitrate  (cytosol)
   Genes: Y7U_RS00600

26. Phosphate acetyltransferase, EC 2.3.1.8, 2.3.1.222
   Phosphate + Propanoyl-CoA -> Coenzyme A + Propanoyl phosphate  (cytosol)
   Genes: Y7U_RS12035

27. Propionate kinase, EC 2.7.2.15
   ADP + Propanoyl phosphate <-> ATP + Propionate (n-C3:0)  (cytosol)
   Genes: Y7U_RS16155

28. Methylmalonyl-CoA mutase
   Succinyl-CoA -> (S)-Methylmalonyl-CoA  (cytosol)
   Genes: Y7U_RS15145

29. Methylmalonyl-CoA decarboxylase, EC 4.1.1.9, 4.1.1.41
   H+ + (S)-Methylmalonyl-CoA -> CO2 + Propanoyl-CoA  (cytosol)
   Genes: Y7U_RS15155

30. Methylmalonyl-CoA mutase, EC 5.4.99.2
   Succinyl-CoA -> (R)-Methylmalonyl-CoA  (cytosol)
   Genes: Y7U_RS15145

31. 3-hydroxycinnamate hydroxylase, EC 1.14.13.127
   3-hydroxycinnamic acid + H+ + Nicotinamide adenine dinucleotide - reduced + O2 -> 2,3-dihydroxicinnamic acid + H2O + Nicotinamide adenine dinucleotide  (cytosol)
   Genes: mhpA [Y7U_RS01790]

32. 2,3-dihydroxycinnamate 1,2-dioxygenase, EC 1.13.11.16
   2,3-dihydroxicinnamic acid + O2 -> H+ + 2-hydroxy-6-ketononatrienedioate  (cytosol)
   Genes: mhpB [Y7U_RS01795]

33. 2-hydroxy-6-ketononotrienedioate hydrolase, EC 3.7.1.14
   H2O + 2-hydroxy-6-ketononatrienedioate -> Fumarate + H+ + 2-Oxopent-4-enoate  (cytosol)
   Genes: Y7U_RS01800

34. 2-oxopent-4-enoate hydratase, EC 4.2.1.80
   H2O + 2-Oxopent-4-enoate -> 4-Hydroxy-2-oxopentanoate  (cytosol)
   Genes: Y7U_RS01805

35. 4-hydroxy-2-oxopentanoate aldolase, EC 4.1.3.39, 4.1.2.n4
   4-Hydroxy-2-oxopentanoate -> Acetaldehyde + Pyruvate  (cytosol)
   Genes: Y7U_RS01815

36. Aldehyde dehydrogenase (acetaldehyde, NAD), EC 1.2.1.3, 1.2.1.5
   Acetaldehyde + H2O + Nicotinamide adenine dinucleotide -> Acetate + 2 H+ + Nicotinamide adenine dinucleotide - reduced  (cytosol)
   Genes: Y7U_RS06825

37. Aldehyde dehydrogenase (acetaldehyde, NADP), EC 1.2.1.4, 1.2.1.-, 1.2.1.5
   Acetaldehyde + H2O + Nicotinamide adenine dinucleotide phosphate -> Acetate + 2 H+ + Nicotinamide adenine dinucleotide phosphate - reduced  (cytosol)
   Genes: Y7U_RS19185

38. 3-(3-hydroxy-phenyl)propionate hydroxylase, EC 1.14.13.127
   3-(3-hydroxy-phenyl)propionate + H+ + Nicotinamide adenine dinucleotide - reduced + O2 -> 3-(2,3-Dihydroxyphenyl)propanoate + H2O + Nicotinamide adenine dinucleotide  (cytosol)
   Genes: mhpA [Y7U_RS01790]

39. 2,3-dihydroxypheylpropionate 1,2-dioxygenase, EC 1.13.11.16
   3-(2,3-Dihydroxyphenyl)propanoate + O2 -> H+ + 2-Hydroxy-6-oxonona-2,4-diene-1,9-dioate  (cytosol)
   Genes: mhpB [Y7U_RS01795]

40. 2-hydroxy-6-ketonona-2,4-dienedioic acid hydrolase, EC 3.7.1.14
   H2O + 2-Hydroxy-6-oxonona-2,4-diene-1,9-dioate -> H+ + 2-Oxopent-4-enoate + Succinate  (cytosol)
   Genes: Y7U_RS01800

41. Alpha-amylase
   1,4-alpha-D-glucan -> Maltohexaose  (cytosol)
   Genes: Y7U_RS10105

42. Amylomaltase (maltohexaose), EC 2.4.1.25
   Maltose + Maltohexaose -> D-Glucose + Maltoheptaose  (cytosol)
   Genes: malQ [Y7U_RS20115]

43. D-glucose O-acetyltransferase, EC 2.3.1.79
   Acetyl-CoA + D-Glucose <-> 6-Acetyl-D-glucose + Coenzyme A  (cytosol)
   Genes: Y7U_RS02360

44. Maltodextrin phosphorylase (maltoheptaose), EC 2.4.1.1
   Maltoheptaose + Phosphate <-> D-Glucose 1-phosphate + Maltohexaose  (cytosol)
   Genes: Y7U_RS20110

45. Maltodextrin phosphorylase (maltopentaose), EC 2.4.1.1
   Maltopentaose + Phosphate <-> D-Glucose 1-phosphate + Maltotetraose  (cytosol)
   Genes: Y7U_RS20110

46. Maltodextrin phosphorylase (maltohexaose), EC 2.4.1.1
   Maltohexaose + Phosphate <-> D-Glucose 1-phosphate + Maltopentaose  (cytosol)
   Genes: Y7U_RS20110

47. Phosphoglucomutase, EC 5.4.2.2, 5.4.2.8, 5.4.2.5
   D-Glucose 1-phosphate <-> D-Glucose 6-phosphate  (cytosol)
   Genes: Y7U_RS13980 or Y7U_RS03565

48. Fructoselysine phosphate deglycase
   Fructoselysine Phosphate + H2O <-> D-Glucose 6-phosphate + L-Lysine  (cytosol)
   Genes: frlB [Y7U_RS20340]

49. Alpha,alpha-trehalose-phosphate synthase (UDP-forming), EC 2.4.1.15
   D-Glucose 6-phosphate + UDPglucose -> H+ + Alpha,alpha'-Trehalose 6-phosphate + UDP  (cytosol)
   Genes: Y7U_RS09945

50. Trehalose-phosphatase, EC 3.1.3.12
   H2O + Alpha,alpha'-Trehalose 6-phosphate -> Phosphate + Trehalose  (cytosol)
   Genes: Y7U_RS09950

51. Alpha,alpha-trehalase, EC 3.2.1.28
   H2O + Trehalose -> 2 D-Glucose  (cytosol)
   Genes: treF [Y7U_RS19575]

52. Trehalose-6-phosphate hydrolase, EC 3.2.1.93, 3.2.1.122
   H2O + Alpha,alpha'-Trehalose 6-phosphate -> D-Glucose 6-phosphate + D-Glucose  (cytosol)
   Genes: Y7U_RS22045

53. UDPglucose--hexose-1-phosphate uridylyltransferase, EC 2.7.7.12
   Alpha-D-Galactose 1-phosphate + UDPglucose <-> D-Glucose 1-phosphate + UDPgalactose  (cytosol)
   Genes: Y7U_RS03945

54. UDPglucose 4-epimerase, EC 5.1.3.2
   UDPglucose <-> UDPgalactose  (cytosol)
   Genes: Y7U_RS03950

55. Amylomaltase (maltopentaose), EC 2.4.1.25
   Maltose + Maltopentaose -> D-Glucose + Maltohexaose  (cytosol)
   Genes: malQ [Y7U_RS20115]

56. Maltodextrin glucosidase (maltohexaose), EC 3.2.1.20
   H2O + Maltohexaose -> D-Glucose + Maltopentaose  (cytosol)
   Genes: Y7U_RS02075

57. Maltodextrin glucosidase (maltopentaose), EC 3.2.1.20, 3.2.1.74
   H2O + Maltopentaose -> D-Glucose + Maltotetraose  (cytosol)
   Genes: Y7U_RS02075

58. Amylomaltase (maltotetraose), EC 2.4.1.25
   Maltose + Maltotetraose -> D-Glucose + Maltopentaose  (cytosol)
   Genes: malQ [Y7U_RS20115]

59. Maltodextrin glucosidase (maltotetraose)
   H2O + Maltotetraose -> D-Glucose + Maltotriose  (cytosol)
   Genes: Y7U_RS02075

60. Amylomaltase (maltotriose), EC 2.4.1.25
   Maltose + Maltotriose -> D-Glucose + Maltotetraose  (cytosol)
   Genes: malQ [Y7U_RS20115]

61. Maltodextrin glucosidase (maltotriose), EC 3.2.1.20
   H2O + Maltotriose -> D-Glucose + Maltose  (cytosol)
   Genes: Y7U_RS02075

62. Maltose O-acetyltransferase, EC 2.3.1.79
   Acetyl-CoA + Maltose <-> Acetyl-maltose + Coenzyme A  (cytosol)
   Genes: Y7U_RS02360

63. Maltodextrin glucosidase (maltoheptaose), EC 3.2.1.20
   H2O + Maltoheptaose -> D-Glucose + Maltohexaose  (cytosol)
   Genes: Y7U_RS02075

64. Alpha-amylase (periplasm)
   1,4-alpha-D-glucan -> Maltohexaose  (periplasm)
   Genes: malS [Y7U_RS19280]

65. Arbutin 6-phosphate glucohydrolase, EC 3.2.1.86
   Arbutin 6-phosphate + H2O -> D-Glucose 6-phosphate + Hydroquinone  (cytosol)
   Genes: Y7U_RS15070

66. N-acetylmuramate 6-phosphate hydrolase, EC 4.2.1.126
   N-acetylmuramate 6-phosphate + H2O -> N-Acetyl-D-glucosamine 6-phosphate + D-Lactate  (cytosol)
   Genes: Y7U_RS12705

67. Arabinose-5-phosphate isomerase, EC 5.3.1.13
   D-Ribulose 5-phosphate <-> D-Arabinose 5-phosphate  (cytosol)
   Genes: Y7U_RS16560 or Y7U_RS14075

68. Aldehyde dehydrogenase (butanal, NAD)
   Butanal + H2O + Nicotinamide adenine dinucleotide -> Butyrate (n-C4:0) + 2 H+ + Nicotinamide adenine dinucleotide - reduced  (cytosol)

69. Acetyl-CoA:butyrate-CoA transferase, EC 2.8.3.8
   Acetyl-CoA + Butyrate (n-C4:0) -> Acetate + Butanoyl-CoA  (cytosol)
   Genes: Y7U_RS11630 and Y7U_RS11635

70. Adenosine hydrolase, EC 3.2.2.8, 3.2.2.7, 3.2.2.1
   Adenosine + H2O -> Adenine + D-Ribose  (cytosol)
   Genes: Y7U_RS00145

71. Ribokinase, EC 2.7.1.15
   ATP + D-Ribose -> ADP + H+ + Alpha-D-Ribose 5-phosphate  (cytosol)
   Genes: Y7U_RS18290

72. Phosphopentomutase, EC 5.4.2.7, 5.4.2.2
   Alpha-D-Ribose 1-phosphate <-> Alpha-D-Ribose 5-phosphate  (cytosol)
   Genes: Y7U_RS20300 or Y7U_RS22850

73. Ribose 5-phosphate phosphatase
   H2O + Alpha-D-Ribose 5-phosphate -> Phosphate + D-Ribose  (cytosol)
   Genes: Y7U_RS04275

74. Alcohol dehydrogenase (glycerol), EC 1.1.1.72, 1.1.1.21
   D-Glyceraldehyde + H+ + Nicotinamide adenine dinucleotide - reduced <-> Glycerol + Nicotinamide adenine dinucleotide  (cytosol)
   Genes: Y7U_RS01835

75. Glycerol kinase, EC 2.7.1.30
   ATP + Glycerol -> ADP + Glycerol 3-phosphate + H+  (cytosol)
   Genes: glpK [Y7U_RS17410]

76. Glycerol-3-phosphatase, EC 3.1.3.2, 3.1.3.21
   Glycerol 3-phosphate + H2O -> Glycerol + Phosphate  (cytosol)
   Genes: Y7U_RS04275

77. Glycerol dehydrogenase, EC 1.1.1.6
   Glycerol + Nicotinamide adenine dinucleotide -> Dihydroxyacetone + H+ + Nicotinamide adenine dinucleotide - reduced  (cytosol)
   Genes: gldA [Y7U_RS17305]

78. Dihydroxyacetone phosphotransferase, EC 2.7.1.121
   Dihydroxyacetone + Phosphoenolpyruvate -> Dihydroxyacetone phosphate + Pyruvate  (cytosol)
   Genes: Y7U_RS06255 and Y7U_RS06250 and Y7U_RS06245 and Y7U_RS12640 and Y7U_RS12645

79. Aldehyde dehydrogenase (phenylacetaldehyde, NAD), EC 1.2.1.5, 1.2.1.39
   H2O + Nicotinamide adenine dinucleotide + Phenylacetaldehyde <-> 2 H+ + Nicotinamide adenine dinucleotide - reduced + Phenylacetic acid  (cytosol)
   Genes: Y7U_RS07285

80. Phenylacetate-CoA ligase, EC 6.2.1.30
   ATP + Coenzyme A + Phenylacetic acid -> AMP + Phenylacetyl-CoA + Diphosphate  (cytosol)
   Genes: Y7U_RS07350

81. Ring 1,2-phenylacetyl-CoA epoxidase (NADPH)
   H+ + Nicotinamide adenine dinucleotide phosphate - reduced + O2 + Phenylacetyl-CoA -> H2O + Nicotinamide adenine dinucleotide phosphate + Ring 1,2-epoxyphenylacetyl-CoA  (cytosol)
   Genes: paaA [Y7U_RS07300] and paaB [Y7U_RS07305] and Y7U_RS07310 and Y7U_RS07315 and Y7U_RS07320

82. Ring 1,2-epoxyphenylacetyl-CoA isomerase (oxepin-CoA forming)
   Ring 1,2-epoxyphenylacetyl-CoA <-> 2-oxepin-2(3H)-ylideneacetyl-CoA  (cytosol)
   Genes: Y7U_RS07330

83. Oxepin-CoA hydrolase/ 3-oxo-5,6-dehydrosuberyl-CoA semialdehyde dehydrogenase (NADP+)
   2-oxepin-2(3H)-ylideneacetyl-CoA + 2 H2O + Nicotinamide adenine dinucleotide phosphate -> 3-oxo-5,6-dehydrosuberyl-CoA + 2 H+ + Nicotinamide adenine dinucleotide phosphate - reduced  (cytosol)
   Genes: Y7U_RS07295

84. 3-oxo-5,6-dehydrosuberyl-CoA thiolase, EC 2.3.1.223
   3-oxo-5,6-dehydrosuberyl-CoA + Coenzyme A -> 2,3-dehydroadipyl-CoA + Acetyl-CoA  (cytosol)
   Genes: Y7U_RS07330 and Y7U_RS07345

85. 2,3-dehydroadipyl-CoA hydratase, EC 4.2.1.17
   2,3-dehydroadipyl-CoA + H2O <-> (3S)-3-Hydroxyadipyl-CoA  (cytosol)
   Genes: Y7U_RS07325

86. 3-hydroxyadipyl-CoA dehydrogenase (NAD+), EC 1.1.1.35, 1.1.1.157
   (3S)-3-Hydroxyadipyl-CoA + Nicotinamide adenine dinucleotide <-> H+ + Nicotinamide adenine dinucleotide - reduced + 3-Oxoadipyl-CoA  (cytosol)
   Genes: Y7U_RS07335

87. 3-oxoadipyl-CoA thiolase, EC 2.3.1.16, 2.3.1.174
   Coenzyme A + 3-Oxoadipyl-CoA -> Acetyl-CoA + Succinyl-CoA  (cytosol)
   Genes: Y7U_RS07345

88. Acetyl-CoA:acetoacetyl-CoA transferase, EC 2.8.3.9, 2.8.3.8
   Acetoacetate + Acetyl-CoA -> Acetoacetyl-CoA + Acetate  (cytosol)
   Genes: Y7U_RS11630 and Y7U_RS11635

89. Acetyl-CoA:hexanoate-CoA transferase, EC 2.8.3.8
   Acetyl-CoA + Hexanoate (n-C6:0) -> Acetate + Hexanoyl-CoA (n-C6:0CoA)  (cytosol)
   Genes: Y7U_RS11630 and Y7U_RS11635

90. Aldehyde dehydrogenase (propanal, NADP)
   H2O + Nicotinamide adenine dinucleotide phosphate + Propanal -> 2 H+ + Nicotinamide adenine dinucleotide phosphate - reduced + Propionate (n-C3:0)  (cytosol)
   Genes: Y7U_RS19185

91. Allose kinase, EC 2.7.1.55
   D-Allose + ATP -> ADP + D-Allose 6-phosphate + H+  (cytosol)
   Genes: Y7U_RS21245

92. Allose 6-phosphate isomerase, EC 5.3.1.6
   D-Allose 6-phosphate <-> Allulose 6-phosphate  (cytosol)
   Genes: Y7U_RS21275

93. Allantoate amidohydrolase, EC 3.5.3.9
   Allantoate + 2 H2O + 2 H+ -> CO2 + 2 Ammonium + (-)-Ureidoglycolate  (cytosol)
   Genes: Y7U_RS02640

94. Ureidoglycolate dehydrogenase, EC 1.1.1.154, 1.1.1.350
   Nicotinamide adenine dinucleotide + (-)-Ureidoglycolate -> H+ + Nicotinamide adenine dinucleotide - reduced + Oxalureate  (cytosol)
   Genes: Y7U_RS02645

95. Altronate hydrolase, EC 4.2.1.7
   D-Altronate -> 2-Dehydro-3-deoxy-D-gluconate + H2O  (cytosol)
   Genes: Y7U_RS16040

96. 2-dehydro-3-deoxygluconokinase, EC 2.7.1.45, 2.7.1.178
   2-Dehydro-3-deoxy-D-gluconate + ATP -> 2-Dehydro-3-deoxy-D-gluconate 6-phosphate + ADP + H+  (cytosol)
   Genes: Y7U_RS19535

97. L-ascorbate 6-phosphate lactonase, EC 3.1.1.-
   L-ascorbate-6-phosphate + H2O -> 3-keto-L-gulonate-6-phosphate + H+  (cytosol)
   Genes: Y7U_RS21810

98. 3-keto-L-gulonate 6-phosphate decarboxylase, EC 4.1.1.85
   3-keto-L-gulonate-6-phosphate + H+ -> CO2 + L-Xylulose 5-phosphate  (cytosol)
   Genes: ulaD [Y7U_RS21830] or sgbH [Y7U_RS19225]

99. L-xylulose 5-phosphate 3-epimerase, EC 5.-.-.-, 5.1.3.22
   L-Xylulose 5-phosphate -> L-Ribulose 5-phosphate  (cytosol)
   Genes: Y7U_RS21835

100. L-ribulose-phosphate 4-epimerase, EC 5.1.3.4
   L-Ribulose 5-phosphate <-> D-Xylulose 5-phosphate  (cytosol)
   Genes: araD [Y7U_RS21840] or araD [Y7U_RS19215] or araD [Y7U_RS00310]

101. L-arabinose isomerase, EC 5.3.1.4, 5.3.1.5
   L-Arabinose <-> L-Ribulose  (cytosol)
   Genes: Y7U_RS00315

102. L-ribulokinase (L-ribulose), EC 2.7.1.16
   ATP + L-Ribulose -> ADP + H+ + L-Ribulose 5-phosphate  (cytosol)
   Genes: Y7U_RS00320

103. Cinnamate dioxygenase, EC 1.14.12.19
   Trans-Cinnamate + H+ + Nicotinamide adenine dinucleotide - reduced + O2 -> Cis-3-(3-carboxyethenyl)-3,5-cyclohexadiene-1,2-diol + Nicotinamide adenine dinucleotide  (cytosol)
   Genes: Y7U_RS13230 and Y7U_RS13235 and Y7U_RS13240 and Y7U_RS13250

104. 2,3-dihydroxycinnamate dehydrogenase, EC 1.3.1.87
   Cis-3-(3-carboxyethenyl)-3,5-cyclohexadiene-1,2-diol + Nicotinamide adenine dinucleotide -> 2,3-dihydroxicinnamic acid + H+ + Nicotinamide adenine dinucleotide - reduced  (cytosol)
   Genes: Y7U_RS13245

105. 2,5-diketo-D-gluconate reductase (NADH)
   2,5-diketo-D-gluconate + H+ + Nicotinamide adenine dinucleotide - reduced -> 5-Dehydro-D-gluconate + Nicotinamide adenine dinucleotide  (cytosol)
   Genes: Y7U_RS19380

106. 5-dehydro-D-gluconate reductase, EC 1.1.1.69
   5-Dehydro-D-gluconate + H+ + Nicotinamide adenine dinucleotide phosphate - reduced <-> D-Gluconate + Nicotinamide adenine dinucleotide phosphate  (cytosol)
   Genes: Y7U_RS22175

107. Gluconokinase, EC 2.7.1.12
   ATP + D-Gluconate -> 6-Phospho-D-gluconate + ADP + H+  (cytosol)
   Genes: idnK [Y7U_RS22185] or gntK [Y7U_RS20020]

108. L-idonate 5-dehydrogenase, EC 1.1.1.264, 1.1.1.366
   5-Dehydro-D-gluconate + H+ + Nicotinamide adenine dinucleotide - reduced <-> L-Idonate + Nicotinamide adenine dinucleotide  (cytosol)
   Genes: Y7U_RS22180

109. L-indonate 5-dehydrogenase (NADP), EC 1.1.1.264
   5-Dehydro-D-gluconate + H+ + Nicotinamide adenine dinucleotide phosphate - reduced -> L-Idonate + Nicotinamide adenine dinucleotide phosphate  (cytosol)
   Genes: Y7U_RS22180

110. 2,5-diketo-D-gluconate reductase (NADPH), EC 1.1.1.215
   2,5-diketo-D-gluconate + H+ + Nicotinamide adenine dinucleotide phosphate - reduced -> 5-Dehydro-D-gluconate + Nicotinamide adenine dinucleotide phosphate  (cytosol)
   Genes: Y7U_RS19380

111. 2,5-diketo-D-gluconate reductase
   2,5-diketo-D-gluconate + H+ + Nicotinamide adenine dinucleotide phosphate - reduced -> 2-Dehydro-L-gulonate + Nicotinamide adenine dinucleotide phosphate  (cytosol)
   Genes: dkgB [Y7U_RS01050] or dkgA [Y7U_RS15625]

112. 2-Dehydro-L-gulonate reductase to gluconate (NADH)
   2-Dehydro-L-gulonate + H+ + Nicotinamide adenine dinucleotide - reduced -> D-Gluconate + Nicotinamide adenine dinucleotide  (cytosol)
   Genes: Y7U_RS19380

113. 2-Dehydro-L-gulonate reductase to gluconate (NADPH)
   2-Dehydro-L-gulonate + H+ + Nicotinamide adenine dinucleotide phosphate - reduced -> D-Gluconate + Nicotinamide adenine dinucleotide phosphate  (cytosol)
   Genes: Y7U_RS19380

114. 2-dehydro-L-gulonate reductase (NADH)
   2-Dehydro-L-gulonate + H+ + Nicotinamide adenine dinucleotide - reduced -> L-Idonate + Nicotinamide adenine dinucleotide  (cytosol)
   Genes: Y7U_RS19380

115. 2-dehydro-L-gulonate reductase (NADPH)
   2-Dehydro-L-gulonate + H+ + Nicotinamide adenine dinucleotide phosphate - reduced -> L-Idonate + Nicotinamide adenine dinucleotide phosphate  (cytosol)
   Genes: Y7U_RS19380

116. 2,3-diaminopropionate amonnia lyase, EC 4.3.1.15
   2,3-diaminopropionate + H2O -> 2 Ammonium + Pyruvate  (cytosol)
   Genes: Y7U_RS14915

117. 2,3 dioxo-L-gulonate reductase, EC 1.1.1.130
   2,3-Dioxo-L-gulonate + H+ + Nicotinamide adenine dinucleotide - reduced -> 3-Dehydro-L-gulonate + Nicotinamide adenine dinucleotide  (cytosol)
   Genes: Y7U_RS19255

118. 3-keto-L-gulonate kinase, EC 2.7.1.53
   3-Dehydro-L-gulonate + ATP -> 3-keto-L-gulonate-6-phosphate + ADP + H+  (cytosol)
   Genes: Y7U_RS19230

119. D(-)-tartrate dehydratase, EC 4.2.1.81
   D-tartrate -> H2O + Oxaloacetate  (cytosol)
   Genes: Y7U_RS08450

120. L-fucose isomerase, EC 5.3.1.3
   L-Fucose <-> L-fuculose  (cytosol)
   Genes: fucI [Y7U_RS14560]

121. L-fuculokinase, EC 2.7.1.51
   ATP + L-fuculose -> ADP + L-Fuculose 1-phosphate + H+  (cytosol)
   Genes: Y7U_RS14565

122. Fructoselysine 3-epimerase
   Psicoselysine <-> Fructoselysine  (cytosol)
   Genes: Y7U_RS20335

123. Fructoselysine Kinase
   ATP + Fructoselysine -> ADP + Fructoselysine Phosphate + H+  (cytosol)
   Genes: Y7U_RS20330

124. Fructose-1-phosphate kinase, EC 2.7.1.56
   ATP + D-Fructose 1-phosphate -> ADP + D-Fructose 1,6-bisphosphate + H+  (cytosol)
   Genes: fruK [Y7U_RS11330]

125. Glycerol-2-phosphate phosphatase, EC 3.1.3.19
   Glycerol 2-phosphate + H2O -> Glycerol + Phosphate  (cytosol)
   Genes: Y7U_RS13205

126. Glycerol 2-phosphate phosphatase (periplasmic), EC 3.1.3.19
   Glycerol 2-phosphate + H2O -> Glycerol + Phosphate  (periplasm)
   Genes: aphA [Y7U_RS21085]

127. Aldose-1-epimerase, EC 5.1.3.3
   Beta D-Galactose -> D-Galactose  (periplasm)
   Genes: galM [Y7U_RS03935]

128. Galactarate dehydratase, EC 4.2.1.42
   D-Galactarate -> 5-Dehydro-4-deoxy-D-glucarate + H2O  (cytosol)
   Genes: garD [Y7U_RS16210]

129. 5-dehydro-4-deoxyglucarate aldolase, EC 4.1.2.20
   5-Dehydro-4-deoxy-D-glucarate -> 2-Hydroxy-3-oxopropanoate + Pyruvate  (cytosol)
   Genes: Y7U_RS16200

130. Hydroxypyruvate isomerase, EC 5.3.1.22
   Hydroxypyruvate <-> 2-Hydroxy-3-oxopropanoate  (cytosol)
   Genes: Y7U_RS02605

131. Tartronate semialdehyde reductase, EC 1.1.1.60
   2-Hydroxy-3-oxopropanoate + H+ + Nicotinamide adenine dinucleotide - reduced <-> (R)-Glycerate + Nicotinamide adenine dinucleotide  (cytosol)
   Genes: Y7U_RS02610 or garR [Y7U_RS16195]

132. L-galactonate oxidoreductase, EC 1.1.1.
   L-Galactonate + Nicotinamide adenine dinucleotide -> H+ + Nicotinamide adenine dinucleotide - reduced + D-Tagaturonate  (cytosol)
   Genes: Y7U_RS22710

133. Glucuronate isomerase (D-galacturonate), EC 5.3.1.12
   D-Galacturonate <-> D-Tagaturonate  (cytosol)
   Genes: Y7U_RS16045

134. Tagaturonate reductase, EC 1.1.1.58
   D-Altronate + Nicotinamide adenine dinucleotide <-> H+ + Nicotinamide adenine dinucleotide - reduced + D-Tagaturonate  (cytosol)
   Genes: Y7U_RS07990

135. A-galactosidase (melibiose), EC 3.2.1.22
   H2O + Melibiose -> D-Galactose + D-Glucose  (cytosol)
   Genes: Y7U_RS21425

136. Galactokinase, EC 2.7.1.6
   ATP + D-Galactose <-> ADP + Alpha-D-Galactose 1-phosphate + H+  (cytosol)
   Genes: Y7U_RS10690 or Y7U_RS03940

137. Galactonate dehydratase, EC 4.2.1.140, 4.2.1.6
   D-Galactonate -> 2-Dehydro-3-deoxy-D-galactonate + H2O  (cytosol)
   Genes: Y7U_RS18625

138. 2-dehydro-3-deoxygalactonokinase, EC 2.7.1.58, 2.7.1.178
   2-Dehydro-3-deoxy-D-galactonate + ATP -> 2-Dehydro-3-deoxy-D-galactonate 6-phosphate + ADP + H+  (cytosol)
   Genes: Y7U_RS18615

139. Hydroxypyruvate reductase (NADH), EC 1.1.1.26, 1.1.1.29, 1.1.1.81
   H+ + Hydroxypyruvate + Nicotinamide adenine dinucleotide - reduced -> (R)-Glycerate + Nicotinamide adenine dinucleotide  (cytosol)
   Genes: ghrA [Y7U_RS05380] or Y7U_RS19380

140. Glucuronate isomerase (D-glucuronate), EC 5.3.1.12
   D-Glucuronate <-> D-Fructuronate  (cytosol)
   Genes: Y7U_RS16045

141. Mannonate oxidoreductase, EC 1.1.1.57
   D-Mannonate + Nicotinamide adenine dinucleotide <-> D-Fructuronate + H+ + Nicotinamide adenine dinucleotide - reduced  (cytosol)
   Genes: Y7U_RS22520

142. Hydroxypyruvate reductase (NADPH), EC 1.1.1.79, 1.1.1.81
   H+ + Hydroxypyruvate + Nicotinamide adenine dinucleotide phosphate - reduced -> (R)-Glycerate + Nicotinamide adenine dinucleotide phosphate  (cytosol)
   Genes: ghrA [Y7U_RS05380] or Y7U_RS19380

143. Galactitol-1-phosphate dehydrogenase, EC 1.1.1.251
   Galactitol 1-phosphate + Nicotinamide adenine dinucleotide <-> H+ + Nicotinamide adenine dinucleotide - reduced + D-Tagatose 6-phosphate  (cytosol)
   Genes: Y7U_RS10915

144. Phosphofructokinase, EC 2.7.1.11, 2.7.1.144, 2.7.1.56
   ATP + D-Tagatose 6-phosphate -> ADP + H+ + D-Tagatose 1,6-biphosphate  (cytosol)
   Genes: Y7U_RS17460

145. Glucarate dehydratase, EC 4.2.1.40
   D-Glucarate -> 5-Dehydro-4-deoxy-D-glucarate + H2O  (cytosol)
   Genes: Y7U_RS14485 or gudD [Y7U_RS14480]

146. B-galactosidase, EC 3.2.1.23, 3.2.1.108
   H2O + Lactose -> D-Galactose + D-Glucose  (cytosol)
   Genes: lacZ [Y7U_RS01775]

147. B-galactosidase, EC 3.2.1.23, 3.2.1.108
   H2O + Lactose -> D-Galactose + D-Glucose  (periplasm)
   Genes: Y7U_RS11140

148. Lyxose isomerase, EC 5.3.1.-
   L-Lyxose -> L-Xylulose  (cytosol)
   Genes: Y7U_RS17530

149. L-xylulokinase, EC 2.7.1.53
   ATP + L-Xylulose -> ADP + H+ + L-Xylulose 5-phosphate  (cytosol)
   Genes: Y7U_RS00320 or Y7U_RS19230

150. Malate decarboxylating oxidoreductase (decarboxylating), EC 1.1.1.83
   D-Malate + Nicotinamide adenine dinucleotide -> CO2 + Nicotinamide adenine dinucleotide - reduced + Pyruvate  (cytosol)
   Genes: Y7U_RS09435

151. 2-O-alpha-mannosyl-6-phosphate-D-glycerate hydrolase, EC 3.2.1.170
   H2O + 2(alpha-D-Mannosyl-6-phosphate)-D-glycerate -> (R)-Glycerate + D-Mannose 6-phosphate  (cytosol)
   Genes: Y7U_RS03800

152. Mannose 6-phosphate phosphatase
   H2O + D-Mannose 6-phosphate -> D-Mannose + Phosphate  (cytosol)
   Genes: Y7U_RS04275

153. Hexokinase (D-mannose:ATP), EC 2.7.1.1, 2.7.1.7
   ATP + D-Mannose -> ADP + H+ + D-Mannose 6-phosphate  (cytosol)

154. Phosphomannomutase, EC 5.4.2.8
   D-Mannose 1-phosphate <-> D-Mannose 6-phosphate  (cytosol)
   Genes: Y7U_RS10705

155. D-mannonate hydrolyase, EC 4.2.1.8
   D-Mannonate -> 2-Dehydro-3-deoxy-D-gluconate + H2O  (cytosol)
   Genes: Y7U_RS22515

156. 2-Oxobutanoate formate lyase, EC 2.3.1.54
   2-Oxobutanoate + Coenzyme A -> Formate + Propanoyl-CoA  (cytosol)
   Genes: ((pflA [Y7U_RS04685] and Y7U_RS16145) and Y7U_RS13460) or (pflA [Y7U_RS04685] and Y7U_RS16145)

157. Formyl-CoA Transferase, EC 2.8.3.16
   Formyl-CoA(4-) + Oxalate <-> Formate + Oxalyl-CoA  (cytosol)
   Genes: Y7U_RS12420

158. Oxalyl-CoA decarboxylase, EC 4.1.1.8
   H+ + Oxalyl-CoA -> CO2 + Formyl-CoA(4-)  (cytosol)
   Genes: Y7U_RS12415

159. Phytase (periplasm)
   6 H2O + Myo-Inositol hexakisphosphate -> Myo-Inositol + 6 Phosphate  (periplasm)
   Genes: Y7U_RS05095

160. Phosphoglycolate phosphatase, EC 3.1.3.18
   2-Phosphoglycolate + H2O -> Glycolate + Phosphate  (cytosol)
   Genes: Y7U_RS20275

161. Glycolate oxidase
   Glycolate + Ubiquinone-8 -> Glyoxylate + Ubiquinol-8  (cytosol)
   Genes: Y7U_RS15460 and glcF [Y7U_RS15450] and glcE [Y7U_RS15455]

162. Glycolate oxidase
   Glycolate + Menaquinone 8 -> Glyoxylate + Menaquinol 8  (cytosol)
   Genes: Y7U_RS15460 and glcF [Y7U_RS15450] and glcE [Y7U_RS15455]

163. Glycolate oxidase
   2-Demethylmenaquinone 8 + Glycolate -> 2-Demethylmenaquinol 8 + Glyoxylate  (cytosol)
   Genes: Y7U_RS15460 and glcF [Y7U_RS15450] and glcE [Y7U_RS15455]

164. Phenylpropanoate Dioxygenase, EC 1.14.12.19
   H+ + Nicotinamide adenine dinucleotide - reduced + O2 + Phenylpropanoate -> Cis-3-(3-carboxyethyl)-3,5-cyclohexadiene-1,2-diol + Nicotinamide adenine dinucleotide  (cytosol)
   Genes: Y7U_RS13230 and Y7U_RS13235 and Y7U_RS13240 and Y7U_RS13250

165. 2,3-dihydroxyphenylpropionate dehydrogenase, EC 1.3.1.87
   Cis-3-(3-carboxyethyl)-3,5-cyclohexadiene-1,2-diol + Nicotinamide adenine dinucleotide -> 3-(2,3-Dihydroxyphenyl)propanoate + H+ + Nicotinamide adenine dinucleotide - reduced  (cytosol)
   Genes: Y7U_RS13245

166. Phosphopentomutase 2 (deoxyribose), EC 5.4.2.7
   2-Deoxy-D-ribose 1-phosphate <-> 2-Deoxy-D-ribose 5-phosphate  (cytosol)
   Genes: Y7U_RS22850

167. Deoxyribose-phosphate aldolase, EC 4.1.2.4
   2-Deoxy-D-ribose 5-phosphate -> Acetaldehyde + Glyceraldehyde 3-phosphate  (cytosol)
   Genes: Y7U_RS22840

168. Ribose 1-phosphokinase
   ATP + Alpha-D-Ribose 1-phosphate -> ADP + H+ + D-Ribose 1,5-bisphosphate  (cytosol)

169. Ribose-1,5-bisphosphokinase, EC 2.7.4.23
   ATP + D-Ribose 1,5-bisphosphate -> ADP + 5-Phospho-alpha-D-ribose 1-diphosphate  (cytosol)
   Genes: Y7U_RS21295

170. L-rhamnose isomerase, EC 5.3.1.14
   L-Rhamnose <-> L-Rhamnulose  (cytosol)
   Genes: Y7U_RS17530

171. Rhamnulokinase, EC 2.7.1.5
   ATP + L-Rhamnulose -> ADP + H+ + L-Rhamnulose 1-phosphate  (cytosol)
   Genes: rhaB [Y7U_RS17525]

172. Ribose 5-phosphate phosphatase
   H2O + Alpha-D-Ribose 5-phosphate -> Phosphate + D-Ribose  (periplasm)
   Genes: aphA [Y7U_RS21085]

173. UDPgalactose pyrophosphohydrolase, EC 3.6.1.45
   H2O + UDPgalactose -> Alpha-D-Galactose 1-phosphate + 2 H+ + UMP  (periplasm)
   Genes: ushA [Y7U_RS02470]

174. D-galactose 1-phosphatase, EC 3.1.3.94
   Alpha-D-Galactose 1-phosphate + H2O -> D-Galactose + Phosphate  (periplasm)
   Genes: Y7U_RS05215

175. UDPglucose pyrophosphohydrolase, EC 3.6.1.8, 3.6.1.45, 3.6.1.9
   H2O + UDPglucose -> D-Glucose 1-phosphate + 2 H+ + UMP  (periplasm)
   Genes: ushA [Y7U_RS02470]

176. UDP-N-acetyl-D-galactosamine pyrophosphohydrolase (periplasm), EC 3.6.1.45
   H2O + UDP-N-acetyl-D-galactosamine -> N-Acetyl-D-galactosamine 1-phosphate + 2 H+ + UMP  (periplasm)
   Genes: ushA [Y7U_RS02470]

177. N-acetyl-D-galactosamine 1-phosphatase (periplasm), EC 3.1.3.10
   N-Acetyl-D-galactosamine 1-phosphate + H2O -> N-Acetyl-D-galactosamine + Phosphate  (periplasm)

178. UDP-N-acetyl-D-glucosamine pyrophosphohydrolase (periplasm), EC 3.6.1.45
   H2O + UDP-N-acetyl-D-glucosamine -> N-Acetyl-D-glucosamine 1-phosphate + 2 H+ + UMP  (periplasm)
   Genes: ushA [Y7U_RS02470]

179. N-acetyl-D-glucosamine 1-phosphatase (periplasm), EC 3.1.3.10
   N-Acetyl-D-glucosamine 1-phosphate + H2O -> N-Acetyl-D-glucosamine + Phosphate  (periplasm)

180. Alpha,alpha-trehalase (periplasm), EC 3.2.1.28
   H2O + Trehalose -> 2 D-Glucose  (periplasm)
   Genes: treA [Y7U_RS06240]

181. UDP-D-glucuronate pyrophosphohydrolase (periplasm)
   H2O + UDP-D-glucuronate -> D-Glucuronate 1-phosphate + 2 H+ + UMP  (periplasm)
   Genes: ushA [Y7U_RS02470]

182. Glucuronate 1-phosphate phosphatase (periplasm)
   D-Glucuronate 1-phosphate + H2O -> D-Glucuronate + Phosphate  (periplasm)

183. Uridine hydrolase, EC 3.2.2.3
   H2O + Uridine -> D-Ribose + Uracil  (cytosol)
   Genes: rihB [Y7U_RS11300] or rihA [Y7U_RS03390] or Y7U_RS00145

184. Xylose isomerase, EC 5.3.1.5
   D-Xylose <-> D-Xylulose  (cytosol)
   Genes: Y7U_RS19310

185. Xylulokinase, EC 2.7.1.17
   ATP + D-Xylulose -> ADP + H+ + D-Xylulose 5-phosphate  (cytosol)
   Genes: Y7U_RS00320 or Y7U_RS19315

186. D Tagatose 1 phosphate kinase
   ATP + D-Tagatose-1-phosphate -> ADP + H+ + D-Tagatose 1,6-biphosphate  (cytosol)
   Genes: Y7U_RS09030

187. L(+)-tartrate dehydratase, EC 4.2.1.32
   L-tartrate -> H2O + Oxaloacetate  (cytosol)
   Genes: Y7U_RS15885 and Y7U_RS15890

188. Taurine dioxygenase, EC 1.14.11.17
   2-Oxoglutarate + O2 + Taurine -> Aminoacetaldehyde + CO2 + H+ + Sulfite + Succinate  (cytosol)
   Genes: tauD [Y7U_RS01895]

189. Chitobiose-6-phosphate hydrolase
   Chitobiose-6-phosphate + H2O -> N-Acetyl-D-glucosamine 6-phosphate + N-Acetyl-D-glucosamine  (cytosol)
   Genes: Y7U_RS09085 Closed in the default model.

190. L-fucose isomerase, EC 5.3.1.3
   D Arabinose <-> D-Ribulose  (cytosol)
   Genes: fucI [Y7U_RS14560]

191. Galactosamine-6-phosphate isomerase
   N Acetyl D galactosamine 6 phosphate -> D-Tagatose 6-phosphate  (cytosol)
   Genes: Y7U_RS16275

192. Dihydropteridine reductase, EC 1.5.1.34
   6,7-Dihydropteridine + 3 H+ + Nicotinamide adenine dinucleotide phosphate - reduced -> Nicotinamide adenine dinucleotide phosphate + 5,6,7,8-tetrahydropteridine  (cytosol)
   Genes: Y7U_RS02995 Closed in the default model.

193. Dihydropteridine reductase (NADH), EC 1.5.1.34
   6,7-Dihydropteridine + 3 H+ + Nicotinamide adenine dinucleotide - reduced -> Nicotinamide adenine dinucleotide + 5,6,7,8-tetrahydropteridine  (cytosol)
   Genes: Y7U_RS02995 Closed in the default model.

194. Cytidine hydrolase, EC 3.2.2.3, 3.2.2.8
   Cytidine + H2O -> Cytosine + D-Ribose  (cytosol)
   Genes: rihB [Y7U_RS11300] or rihA [Y7U_RS03390] or Y7U_RS00145

195. Diacetylchitobiose-6-phosphate hydrolase
   Diacetylchitobiose-6-phosphate + H2O -> N-Acetyl-D-glucosamine 6-phosphate + N-Acetyl-D-glucosamine  (cytosol)
   Genes: Y7U_RS09085

196. Gamma-glutamyl-gamma aminobutyric acid dehydrogenase, EC 1.2.1.-
   Gamma-glutamyl-gamma-butyraldehyde + H2O + Nicotinamide adenine dinucleotide phosphate <-> Gamma-glutamyl-gamma aminobutyric acid + 2 H+ + Nicotinamide adenine dinucleotide phosphate - reduced  (cytosol)
   Genes: Y7U_RS06825

197. Gamma-glutamyl-gamma-aminobutyric acid hydrolase, EC 3.5.1.94
   Gamma-glutamyl-gamma aminobutyric acid + H2O -> 4-Aminobutanoate + L-Glutamate  (cytosol)
   Genes: puuD [Y7U_RS06815]

198. Gamma glutamyl putrescine synthase, EC 6.3.1.11
   ATP + L-Glutamate + Putrescine -> ADP + Gamma-glutamyl-putrescine + H+ + Phosphate  (cytosol)
   Genes: Y7U_RS06810

199. Gamma glutamyl putrescine oxidase
   Gamma-glutamyl-putrescine + H2O + O2 -> Gamma-glutamyl-gamma-butyraldehyde + Hydrogen peroxide + Ammonium  (cytosol)
   Genes: Y7U_RS06830

Subsystem: Alternate Carbon Metabolism